Protein sequestration at the nuclear periphery
Protein sequestration at the nuclear periphery as a potential regulatory mechanism in premature aging. Leonid Serebryannyy, et al. J Cell Biol. 2018 Jan 2;217(1):21-37. PMC5748986, F2

Mechanisms of protein sequestration at the nuclear periphery. (A) The INM regulates cell stemness via sequestration of Notch, Wnt, and TGFβ pathway effectors. The Notch signaling corepressor NCOR and coactivator SKIP are anchored to the nuclear periphery in normal cells (; ). Although NCOR is activated at the nuclear periphery, SKIP may be restricted from binding to Notch-dependent promoters. SKIP has also been shown to interact with SMAD2/3 to regulate TGFβ-dependent transcription (). Similarly, SMAD2/3 is bound to MAN1. The interaction with MAN1 sequesters SMAD2/3, attenuating heterodimerization with Smad4 and suppressing TGFβ-induced transcription (; ). Wnt pathway regulation involves emerin-mediated nuclear export of β-catenin as well as the possible stabilization of β-catenin by α-catenin and nuclear actin (; ; ; ; ). (B) Proliferation is regulated by the interaction of the nuclear lamina with AP-1, Rb, and ERK1/2. Hypophosphorylated cFos and Rb are sequestered by the nuclear lamina, priming a readily available population of transcription factors for rapid cell cycle regulation (; ). Activation and nuclear translocation of ERK1/2 contribute to the phosphorylation of Rb and cFos. Phosphorylated Rb is degraded, freeing E2F to activate transcription. Similarly, phosphorylation of cFos facilitates dimerization with cJun and promoter binding. E2F is also sequestered to the nuclear periphery via its interaction with Germ cell-less (GCL) and Lap2β (). Nuclear ERK1/2 can bind to lamin A/C as well (), potentially regulating its activity and turnover. (C) Lamin A is required for the proper localization and enzymatic activity of SIRT1 and SIRT6, regulating chromatin condensation and poly(ADP-ribose) polymerase 1 (PARP1) activity (; ). hMOF localization is also dependent on lamin A/C (), implicating the nuclear lamina in both histone acetylation and deacetylation. In addition, lamin A binds the chromatin remodeling complexes PRC and NuRD, establishing a repressive heterochromatin state at the INM (; ). (D) The shelterin complex components TRF1/2 and AKTIP regulate telomere replication, length, and stability (; ; ; ). Whereas TRF1 may bind lamin B (), TRF2 stabilization of telomeres at the nuclear periphery is dependent on binding to lamin A/C and Lap2α (). Similarly, AKTIP interacts with lamin A/C, lamin B, and PCNA to regulate telomere replication and stability (). The INM-incorporated lipid moiety S1P is also able to promote telomere stability by preventing the degradation of hTERT ().

Automatic matches of the figure's words to Homo sapiens gene names (unchecked): SMAD2, HDAC3, HDAC1, AKTIP, PCNA, SIRT6, YY1, WRN, PARP1, RBBP7, RBBP4, POLI
